chlortoluron
Homo sapiens, Comparative Toxicogenomics Database, MeSH C007033

Chlortoluron results in decreased expression of mRNA:
- AASS, ABCB1, ABCB4, ACAA1, ACAA2, ACADL, ACADSB, ACAT1, ACOT1, ACOT12, ACOX2, ADH1C, AHSG, ALB, ALDH2, APOA5, APOF, BDH2, C3, C9, CAT, CD86, CP, CPT1B, CXCL1, CYP2C19, CYP2C9, CYP2D6, CYP2E1, CYP7A1, CYP7B1, DECR1, DEFB1, EHHADH, EPX, ERN2, FABP1, FASN, FBXO6, FMO2, FMO3, FMO4, FMO5, GPD1, GPT, GSTA3, GSTM4, HAAO, HAVCR1, HPN, HPX, HRG, IFNA1, INHBE, KHK, LY6D, MAOA, MAOB, MCM6, MTTP, NR0B2, NR1H4, NUDT13, PON1, PTPRC, SCD, SDHC, SERPINA3, SLC10A1, SLC51A, SREBF1, STBD1, TAGLN, TNFSF10, TRIM10, UGT2B4 (PMID 39207506)

Chlortoluron results in increased expression of mRNA:
- ASNS, BRCA2, CCND1, CD44, CDKN1A, CYP1A1, DDIT3, FN1, GADD45A, HMOX1, IL1B, IL6, ODC1 (PMID 39207506)

Chlortoluron results in increased phosphorylation of protein:
- EIF4B (PMID 39207506)

Chlortoluron results in increased expression of protein:
- MAP1LC3B (PMID 39207506)

Interactions in context:
- CYP1A2 protein results in decreased susceptibility to chlortoluron (PMID 24920432)
- CYP2B6 protein results in increased metabolism of and results in decreased susceptibility to chlortoluron (PMID 15853388)
